EGR2: innate immunity interactions
Curated in InnateDB. Organism: Homo sapiens.

- Complex of 4 interactors (physical association; EGR1 dna, IL4 dna). electrophoretic mobility supershift assay, T cell, T-lymphocyte cell line, PMID 19915002
- EGR1 interacts with EGR2 (physical association; EGR2 dna). chromatin immunoprecipitation assay, monocyte, peripheral blood, PMID 19374776
- EGR1 interacts with EGR2 (transcriptional regulation; EGR2 dna). chromatin immunoprecipitation assay, prostate cancer cell line, PMID 19032775